Pathway figure: Representation of signalling transduction via adiponectin receptor activation
Paper: Adiponectin receptor signalling in the brain. John Thundyil, et al. Br J Pharmacol. 2012 Jan;165(2):313-327. PMC3268187, F3
Automatic matches of the figure's words to Mus musculus gene names (unchecked): Appl1, Acc, Ppara

Caption: Representation of signalling transduction via adiponectin receptor activation. Adiponectin exists in full-length, globular, high molecular and low molecular weight forms. The binding of the different forms of adiponectin to the two known adiponectin receptors, AdipoR1 and AdipoR2, can lead to stimulation of AMPK, p38-MAPK, JNK and PPARα. Interacting directly with the N-terminal of adiponectin receptors, APPL1 elicits signalling through PPARα and along with AMPK modulates the PI3K pathway and eNOS levels. ACC phosphorylation occurs from CK2 adaptor protein at the AdipoR1 N-terminus whilst interaction of the scaffold protein RACK-I at AdipoR1 can mediate glucose metabolism. The ER chaperone, ERp46 helps mediate AdipoR1 signalling to p38 and AMPK. Signalling to NF-κB is solely through AdipoR1, but evidence exists for both its activation and inhibition upon gAD binding. Activation of both receptors results in activation of the caspase cascade and alterations in cell survival.
